Reaction: H2O + Pyridine-2,3-dicarboxylate <-> 2-Amino-3-carboxymuconate semialdehyde (SABIO-RK)